EC 1.13.11.34: arachidonate 5-lipoxygenase (BRENDA) (part 8 of 9)

Mitra, S.; Bartlett, S.G.; Newcomer, M.E. Identification of the substrate access portal of 5-lipoxygenase (2015), Biochemistry, 54, 6333-6342 .
Organisms: Homo sapiens
Protein: ALOX5 (P09917)
Natural substrates and products: arachidonate + O2 -> (5S,6S,7E,9E,11Z,14Z)-5,6-epoxyicosa-7,9,11,14-tetraenoate + H2O
Substrates and products: arachidonate + O2 -> (5S,6S,7E,9E,11Z,14Z)-5,6-epoxyicosa-7,9,11,14-tetraenoate + H2O (product generation is both regiospecific and stereospecific, the S-isomer is produced)
Metals and ions: Fe2+ (a non-heme iron dioxygenase)
Inhibitors (-): (5S,6S,7E,9E,11Z,14Z)-5,6-epoxyicosa-7,9,11,14-tetraenoate (product inhibition)
Function: structure-function analysis, overview. 5-LOX reveals a fully encapsulated active site, amino acid residue Phe177 plays a critical role in providing a fully functional active site, it shields the active site in the absence of substrate serving as the active site portal. Role for His600, deep in the elongated cavity, in positioning the substrate for catalysis; physiological function (the enzyme initiates the synthesis of pro-inflammatory leukotrienes and catalyze the peroxidation of polyunsaturated fatty acids)
Variants: A603L (site-directed mutagenesis, almost inactive mutant); A603L/Y181A (site-directed mutagenesis, the mutant shows activity similar to the wild-type enzyme); C240A (site-directed mutagenesis, the mutation renders the enzyme less susceptible to product inactivation); C561A (site-directed mutagenesis, the mutation renders the enzyme less susceptible to product inactivation); D170S/G174N (site-directed mutagenesis, the mutant shows highly reduced activity compared to the wild-type enzyme); F177A (site-directed mutagenesis, the mutant shows activity similar to the wild-type enzyme); F177A/Y181A (site-directed mutagenesis, the mutant shows activity similar to the wild-type enzyme); F177A/Y181A/H600V (site-directed mutagenesis, the mutant shows about 50% reduced activity compared to the wild-type enzyme); G174N (site-directed mutagenesis, inactive mutant); H600A (site-directed mutagenesis, inactive mutant); W147L (site-directed mutagenesis, inactive mutant); Y181A (site-directed mutagenesis, the mutant shows increased activity compared to the wild-type enzyme)
pH optimum: 7.5 (assay at)
Temperature optimum: 22 °C (assay at)
Cloning: gene ALOX5, recombinant expression of His-tagged wild-type and mutant enzymes in Escherichia coli strain Rosetta2
Purification: recombinant His-tagged wild-type and mutant enzymes from Escherichia coli strain Rosetta2 by cobalt affinity chromatography and ultrafiltration
Application: drug development (5-lipoxygenase (5-LOX) is a target for drug design. Due to its role in the production of inflammatory lipid mediators, 5-LOX is a target for the development of therapeutics for conditions as diverse as asthma, cardiovascular disease, pancreatic cancer, and traumatic brain injury)
Names used: 5-lipoxygenase; 5-LOX; ALOX5

Schroeder, M.; Haefner, A.K.; Hofmann, B.; Radmark, O.; Tumulka, F.; Abele, R.; Doetsch, V.; Steinhilber, D. Stabilisation and characterisation of the isolated regulatory domain of human 5-lipoxygenase (2014), Biochim. Biophys. Acta, 1842, 1538-1547 .
Organisms: Homo sapiens
Protein: ALOX5 (P09917)
Natural substrates and products: arachidonate + O2 -> (5S,6S,7E,9E,11Z,14Z)-5,6-epoxyicosa-7,9,11,14-tetraenoate + H2O
Metals and ions: Ca2+ (allosteric modulator involved in membrane binding by the enzyme)
Function: the ability of the isolated PLAT domain to bind Dicer C-terminus whereas the interaction with coactosin-like protein requires the interplay of the catalytic and the PLAT domain; physiological function (5-lipoxygenase (5-LOX) is the key player of pro-inflammatory leukotriene biosynthesis. Its regulatory or socalled PLAT (polycystin-1, lipoxygenase, alpha-toxin) domain binds allosteric modulators like calcium, membranes, coactosin-like protein and Dicer, thereby influencing 5-LOX activity at the nuclearmembrane by mediating translocation. The PLAT domain may also regulate cytosolic 5-LOX activity and possibly influence microRNA metabolism)
Localisation: cytosol; membrane-binding residue tryptophan 75; nuclear membrane
Variants: the isolated PLAT W75G interacts with calcium and the Dicer fragment; W75G (site-directed mutagenesis, the mutation causes reduced aggregation and substantially increased thermal stability of the mutant. The mutant still shows Ca2+ interactions. Mutation W75G thermally stabilises the isolated PLAT domain)
Molecular weight: 13800 Da (isolated enzyme PLAT domain, gel filtration)
pH optimum: 7.4 (assay at)
Temperature optimum: 37 °C (assay at)
Cloning: recombinant expression of His-tagged wild-type enzyme, enzyme mutant, and isolated enzyme PLAT domain in Escherichia coli strain BL21(DE3)
Purification: recombinant His-tagged wild-type enzyme and enzyme mutant from Escherichia coli strain BL21(DE3) by nickel affinity chromatography, tag cleavage by TEV protease, and gel filtration, isolated enzyme PLAT domain
Application: medicine (the enzyme is a promising target for anti-inflammatory therapy)
Names used: 5-lipoxygenase; 5-LOX

Haefner, A.K.; Gerstmeier, J.; Hoernig, M.; George, S.; Ball, A.K.; Schroeder, M.; Garscha, U.; Werz, O.; Steinhilber, D. Characterization of the interaction of human 5-lipoxygenase with its activating protein FLAP (2015), Biochim. Biophys. Acta, 1851, 1465-1472 .
Organisms: Homo sapiens
Protein: ALOX5 (P09917)
Natural substrates and products: arachidonate + O2 -> (5S,6S,7E,9E,11Z,14Z)-5,6-epoxyicosa-7,9,11,14-tetraenoate + H2O
Substrates and products: detectable 5-LO products derived from conversion of arachidonate are quantified by HPLC and comprise 5-H(p)ETE (a mixture of 5-HETE (5S-hydroxy-6,8,11,14(E,Z,Z,Z)-eicosatetraenoic acid) and 5-HpETE (5S-hydroperoxy-6,8,11,14(E,Z,Z,Z)-eicosatetraenoic acid)) and the non-enzymatic hydrolysis products of leukotriene A4, 6-trans-leukotriene B4 (5S,12R-dihydroxy-6,8,10,14(E,E,E,Z)-eicosatetraenoic acid) and 6-trans-12-epi-LTB4 (5S,12S-dihydroxy-6,8,10,14-(E,E,E,Z)-eicosatetraenoic acid)
Metals and ions: Ca2+ (phosphocholine in combination with Ca2+ markedly stimulate the formation of leukotrienes by wild-type 5-LO and C159S/C300S/C416S/C418S mutant, whereas their effect on the 5-LO 3W mutant is small)
Activators (+): FLAP (5-lipoxygenase-activating protein, exclusively located at the nuclear membrane); phosphocholine (phosphocholine in combination with Ca2+ markedly stimulate the formation of leukotrienes by wild-type 5-LO and mutant C159S/C300S/C416S/C418S, whereas their effect on the 5-LO W13A/W75A/W102A mutant is small)
Inhibitors (-): BWA4C (a direct inhibitor of 5-LO, treatment results not only in a suppression of leukotriene production, but in an almost complete inhibition of enzymatic); Diamide (in 5-LO/FLAP-transfected HeLa cells, treatment with the thiol-oxidizing agent diamide which promotes glutathionylation at surface Cys residues leads to a decreased leukotriene synthesis by wild-type 5-LO); treatement with FLAP inhibitor MK886 does not affect 5-H(p)ETE formation
Function: malfunction (in 5-LO/FLAP-transfected HeLa cells, treatment with the thiol-oxidizing agent diamide which promotes glutathionylation at surface Cys residues leads to a decreased leukotriene synthesis by wild-type 5-LO); physiological function (being a mobile enzyme, 5-LO migrates from the cytosol to the nuclear envelope where it is believed to interact with 5-lipoxygenase-activating protein (FLAP) and receives the substrate arachidonic acid. Enzyme 5-LO is prone to redox regulation in the cell, e.g. 5-LO inhibition by glutathione peroxidase (GPX) 1 and 4)
Localisation: cytosol (being a mobile enzyme, 5-LO migrates from the cytosol to the nuclear envelope); immunohistochemic analysis of subcellular localization of recombinant wild-type and mutant enzymes in HeLa and HEK-293 cells; nuclear envelope (being a mobile enzyme, 5-LO migrates from the cytosol to the nuclear envelope, located mainly in the soluble part of the nucleus); nucleoplasm (accumulation of wild-type 5-LO in the soluble compartment of the nucleus, regardless of FLAP co-expression)
Variants: C159S/C300S/C416S/C418S (site-directed mutagenesis, the mutant shows unaltered product synthesis); in vitro glutathionylation of recombinant purified 5-LO wild-type as well as 5-LO 4C, a mutant where the four surface cysteines are replaced by serines (Cys159/300/416/418Ser), does not alter product synthesis; W13A/W75A/W102A (site-directed mutagenesis, the mutant is not activated by Ca2+ and phosphocholine)
Cloning: gene ALOX5, recombinant expression of wild-type and mutant enzymes in HeLa cells, HEK-293 cells, and in Escherichia coli strain BL21 (DE3)
Names used: 5-lipoxygenase; 5-LO

Ball, A.K.; Beilstein, K.; Wittmann, S.; Sueruen, D.; Saul, M.J.; Schnuetgen, F.; Flamand, N.; Capelo, R.; Kahnt, A.S.; Frey, H.; Schaefer, L.; Marschalek, R.; Haefner, A.K.; Steinhilber, D. Characterization and cellular localization of human 5-lipoxygenase and its protein isoforms 5-LODELTA13, 5-LODELTA4 and 5-LOp12 (2017), Biochim. Biophys. Acta, 1862, 561-571 .
Organisms: Homo sapiens
Protein: ALOX5 (P09917)
Natural substrates and products: arachidonate + O2 -> (5S,6S,7E,9E,11Z,14Z)-5,6-epoxyicosa-7,9,11,14-tetraenoate + H2O
Function: malfunction (the naturally occuring mutant 5-LO catalytically inactive isoforms 5-LODELTA13, 5-LODELTA4 and 5-LOp12, lacking the exons 13, 4 or a part of exon 12, respectively, are identified in B and T cell lines as well as in primary B and T cells and monocytes. Wild-type 5-LO is localized in the nucleus whereas all natural mutant isoforms are located in the cytosol. Coexpression of the truncated natural isoforms inhibits or stimulates 5-LO wild-type expression in transiently and stably transfected HEK-293T cells suggesting that the isoforms have other functions than canonical leukotriene biosynthesis. Detection of alternatively spliced 5-LO transcripts in primary monocytes of patients with rheumatoid arthritis and sepsis)
Expression: coexpression of the truncated natural isoforms inhibits or stimulates 5-LO-wild-type expression in transiently and stably transfected HEK-293T cells suggesting that the isoforms have other functions than canonical leukotriene biosynthesis
Localisation: cytosol; wild-type 5-LO is localized in the nucleus whereas all natural truncation mutant isoforms and point mutant S271A are located in the cytosol. Treatment of the cells with sorbitol or KN-93/SB203580 changes the localization of the wild-type enzyme to the cytosol; nucleus (wild-type enzyme)
Source tissue: B-lymphocyte; eosinophil; granulocyte (eosinophil); macrophage (alveolar macrophage); monocyte; expression of wild-type 5-LO and particularly of the 5-LODELTA13 and 5-LOp12 mutant isoforms is increased in monocytes from patients with rheumatoid arthritis and sepsis; T-lymphocyte
Post-translational modification: phosphoprotein (wild-type 5-LO shows a slight phosphorylation at S271 and S523, while mutant isozymes 5-LOp12 and 5-LODELTA13 are highly phosphorylated at Ser271 and 5-LOp12 also at Ser523)
Variants: the naturally occuring mutant 5-LO catalytically inactive isoforms 5-LODELTA13, 5-LODELTA4 and 5-LOp12, lacking the exons 13, 4 or a part of exon 12, respectively, are identified in B and T cell lines as well as in primary B and T cells and monocytes. Wild-type 5-LO is localized in the nucleus whereas all natural mutant isoforms are located in the cytosol, Despite colocalization with the S271A mutant, the isoforms do not affect leukotriene biosynthesis. Coexpression of the truncated natural isoforms inhibits or stimulates 5-LO-wild-type expression in transiently and stably transfected HEK-293T cells suggesting that the isoforms have other functions than canonical leukotriene biosynthesis; S271A (site-directed mutagenesis, the mutation changes the localization of the wild-type enzyme to the cytosol)
pH optimum: 7.4 (assay at)
Temperature optimum: 37 °C (assay at)
Cloning: detection of alternatively spliced 5-LO transcripts in B and T cell lines and in primary cells encoding naturally occuring mutant 5-LO catalytically inactive isoforms 5-LODELTA13, 5-LODELTA4 and 5-LOp12, that lack the exons 13, 4 or a part of exon 12, respectively, RT-PCR expression analysis of 5-LO-WT and isoform expression. Coexpression of the truncated natural isoforms with 5-LO-wild-type in transiently and stably transfected HEK-293T cells
Names used: 5-lipoxygenase; 5-LO

Shang, E.; Liu, Y.; Wu, Y.; Zhu, W ; He, C.; Lai, L. Development of 3,5-dinitrobenzoate-based 5-lipoxygenase inhibitors (2014), Bioorg. Med. Chem., 22, 2396-2402 .
Organisms: Homo sapiens
Protein: ALOX5 (P09917)
Natural substrates and products: arachidonate + O2 -> (5S,6S,7E,9E,11Z,14Z)-5,6-epoxyicosa-7,9,11,14-tetraenoate + H2O
Inhibitors (-): 2,3-dichlorophenyl 3,5-dinitrobenzoate; 3-((naphthalene-1-yloxy)carbonyl)benzoic acid; 3-(benzyloxycarbonyl)benzoic acid; 3-(naphhthalen-1-ylcarbmoyl)benzoic acid; 3-(phenylcarbamoyl)benzoic acid; 3-propylphenyl 3,5-dinitrobenzoate; 3-tolyl 3,5-dinitrobenzoate; biphenyl-3-yl 3,5-dinitrobenzoate; biphenyl-4-yl 3,5-dinitrobenzoate; development of 3,5-dinitrobenzoate-based 5-lipoxygenase inhibitors, structure-activity relationship study, overview; N-(3,4-dimethoxyphenyl)-3,5-dinitrobenzamide; N-(3-bromobenzyl)-3,5-dinitrobenzamide; N-(3-bromophenyl)-3,5-dinitrobenzamide; N-(3-chlorophenyl)-3,5-dinitrobenzamide; N-(4-methoxyphenyl)-3,5-dinitrobenzamide; N-(biphenyl-3-yl)-3,5-dinitrobenzamide; N-(naphthalene-1-yl)-3,5-dinitrobenzamide; N-3-tolyl-3,5-dinitrobenzamide; N-phenyl-3,5-dinitrobenzamide; naphthalen-1-yl 3,5-dinitrobenzoate (JMC-4, identified from virtual inhibitor screening); naphthalene-1-yl 3-nitrobenzoate; phenyl 3,5-dinitrobenzoate
IC50: 0.0005 mM for 3-tolyl 3,5-dinitrobenzoate (pH 7.4, 37°C); 0.0027 mM for N-(4-methoxyphenyl)-3,5-dinitrobenzamide (pH 7.4, 37°C); 0.0065 mM for 3-propylphenyl 3,5-dinitrobenzoate (pH 7.4, 37°C); 0.0144 mM for N-(3-bromobenzyl)-3,5-dinitrobenzamide (pH 7.4, 37°C); 0.0152 mM for N-phenyl-3,5-dinitrobenzamide (pH 7.4, 37°C); 0.0158 mM for phenyl 3,5-dinitrobenzoate (pH 7.4, 37°C); 0.0246 mM for naphthalene-1-yl 3-nitrobenzoate (pH 7.4, 37°C); 0.038 mM for biphenyl-3-yl 3,5-dinitrobenzoate (pH 7.4, 37°C); 0.05 mM for 2,3-dichlorophenyl 3,5-dinitrobenzoate (pH 7.4, 37°C); 0.05 mM for biphenyl-4-yl 3,5-dinitrobenzoate (pH 7.4, 37°C); 0.05 mM for N-(naphthalene-1-yl)-3,5-dinitrobenzamide (pH 7.4, 37°C); 0.05 mM for N-3-tolyl-3,5-dinitrobenzamide (pH 7.4, 37°C); 0.05 mM for N-(3-chlorophenyl)-3,5-dinitrobenzamide (pH 7.4, 37°C); 0.05 mM for N-(3-bromophenyl)-3,5-dinitrobenzamide (pH 7.4, 37°C); 0.05 mM for N-(3,4-dimethoxyphenyl)-3,5-dinitrobenzamide (pH 7.4, 37°C); 0.05 mM for N-(biphenyl-3-yl)-3,5-dinitrobenzamide (pH 7.4, 37°C); 0.05 mM for 3-(benzyloxycarbonyl)benzoic acid (pH 7.4, 37°C); 0.05 mM for 3-((naphthalene-1-yloxy)carbonyl)benzoic acid (pH 7.4, 37°C); 0.05 mM for 3-(naphhthalen-1-ylcarbmoyl)benzoic acid (pH 7.4, 37°C); 0.05 mM for 3-(phenylcarbamoyl)benzoic acid (pH 7.4, 37°C)
Function: modeling of the active conformation of human 5-LOX, overview
Source tissue: blood
Application: drug development (human 5-lipoxygenase is a well-validated target for anti-inflammatory therapy. Development of 5-LOX inhibitors with higher activities is highly required); pharmacology (human 5-lipoxygenase is a well-validated target for anti-inflammatory therapy. Development of 5-LOX inhibitors with higher activities is highly required)
Names used: 5-lipoxygenase; 5-LOX

Mittal, M.; Kumar, R.B.; Balagunaseelan, N.; Hamberg, M.; Jegerschoeld, C.; Radmark, O.; Haeggstroem, J.Z.; Rinaldo-Matthis, A. Kinetic investigation of human 5-lipoxygenase with arachidonic acid (2016), Bioorg. Med. Chem. Lett., 26, 3547-3551 .
Organisms: Homo sapiens
Protein: ALOX5 (P09917)
Reaction and mechanism: arachidonate + O2 = (6E,8Z,11Z,14Z)-(5S)-5-hydroperoxyicosa-6,8,11,14-tetraenoate (a non-classical reaction mechanism)
Natural substrates and products: arachidonate + O2 -> (5S,6S,7E,9E,11Z,14Z)-5,6-epoxyicosa-7,9,11,14-tetraenoate + H2O
Substrates and products: 7,7-d2-arachidonate + O2 -> 7-d-(5S,6S,7E,9E,11Z,14Z)-5,6-epoxyicosa-7,9,11,14-tetraenoate + H2O (analysis of the product distribution reveals that 5-LOX displays a reversal of selectivity to bypass abstracting the deuterium atom from C7); 5-LOX catalyzes a 2-step reaction where arachidonic acid (AA) is oxygenated, resulting in formation of 5(S)-hydroperoxy-(6E,8Z,11Z,14Z)-eicosatetraenoic acid (5-HPETE), with subsequent formation of leukotriene A4 (LTA4). Active site structure and binding of substrate arachidonate involving residues F421, F177, Q363, L414 and L368 during the reaction, model, overview
Metals and ions: Fe (required for catalysis, oxidizes Fe2+ to Fe3+)
KM: Michaelis-Menten steady-state kinetics, kinetic isotope effect of 5-LOX, detailed overview. The reaction of 5-LOX with unlabeled arachidonate generates products from hydrogen abstraction at C7 (95% 5-HETE) with minor products derived from abstraction at C10 (5% 8-HETE). With 7,7-d2-arachidonate the selectivity remains skewed towards C7 hydrogen abstraction (59%) compared to C10 hydrogen abstraction products (41% 8-HETE), but the selectivity is significantly reduced compared to unlabeled arachidonate. 5-LOX exhibits isotope sensitive branching, shift in regiospecificity induced by deuterium-labeling. Dependence of the steady-state velocity on arachidonate concentration follows Michaelis-Menten kinetics up to 0.04-0.05 mM, effects of temperature and viscosity; 0.0093 mM for 7,7-d2-arachidonate (pH 7.5, 25°C, HPLC analysis, 8-HETE formation); 0.01144 mM for 7,7-d2-arachidonate (pH 7.5, 25°C, UV-Vis spectrophotometric analysis); 0.0223 mM for arachidonate (pH 7.5, 25°C, UV-Vis spectrophotometric analysis); 0.0285 mM for arachidonate (pH 7.5, 25°C, HPLC analysis, 8-HETE formation)
kcat: 0.001 s-1 for 7,7-d2-arachidonate (pH 7.5, 25°C, HPLC analysis, 8-HETE formation); 0.004 s-1 for arachidonate (pH 7.5, 25°C, HPLC analysis, 8-HETE formation); 0.01 s-1 for 7,7-d2-arachidonate (pH 7.5, 25°C, UVVis spectrophotometric analysis); 0.06 s-1 for arachidonate (pH 7.5, 25°C, UVVis spectrophotometric analysis)
kcat/KM: 0.108 mM-1 s-1 for 7,7-d2-arachidonate (pH 7.5, 25°C, HPLC analysis, 8-HETE formation); 0.14 mM-1 s-1 for arachidonate (pH 7.5, 25°C, HPLC analysis, 8-HETE formation); 0.87 mM-1 s-1 for 7,7-d2-arachidonate (pH 7.5, 25°C, UV-Vis spectrophotometric analysis); 2.69 mM-1 s-1 for arachidonate (pH 7.5, 25°C, UV-Vis spectrophotometric analysis)
Function: physiological function (human 5-lipoxygenase (5-LOX) is responsible for the formation of leukotriene (LT)A4, a pivotal intermediate in the biosynthesis of the leukotrienes, a family of proinflammatory lipid mediator. Role of active site residues F421, Q363 and L368 in regulating the donor-acceptor distances, thus affecting H-transfer as well as regiospecificity of the enzyme reaction, the H-abstraction is the rate limiting step for 5-LOX and the observed KIE of 5-LOX is masked by a change in regioselectivity)
Temperature range: analysis of temperature dependence of kinetics at 4-35°C with labeled and unlabeled substrates
Names used: 5-lipoxygenase; 5-LOX

Torras, J.; Maccarrone, M.; Dainese, E. Molecular dynamics study on the apo- and holo-forms of 5-lipoxygenase (2017), Biotechnol. Appl. Biochem., 65, 54-61.
Organisms: Homo sapiens
Protein: ALOX5 (P09917)
Natural substrates and products: the enzyme catalyzes the dioxygenation of polyunsaturated fatty acids
Metals and ions: Fe2+ (a non-heme iron-containing enzyme. LOX catalytic activity depends on the presence of iron in the active site. Iron removal is able to affect the membrane binding properties of the enzyme, molecular dynamics simulations, overview)
Activators (+): FLAP (the 5-LOX activating protein (FLAP) assists the translocation of 5-LOX from plasma membranes to nucleus upon cell stimulation)
Function: molecular dynamics simulations the conformational changes induced by iron removal in 5-LOX, overview. The degree of enzyme flexibility is related to the presence of iron into the active site that is able to stabilize the protein increasing its rigidity, structure modeling based on the crystal structure at 2.4 A resolution, overview; physiological function (leukotrienes biosynthesis is initiated by the action of 5-LOX at the level of nuclear membrane and the mechanism of enzyme-membrane interaction is thought to involve structural flexibility and conformational changes at the level of the protein tertiary structure. The conformational change between the apo- and holo-5-LOX might contribute in vivo to the 5-LOX trafficking among different compartments of the cell, thus leading to a modulation of its signaling)
Localisation: Ca2+-mediated translocation from plasma membranes to nucleus upon cell stimulation, the translocation of 5-LOX is assisted by a 5-LOX activating protein (FLAP); nuclear membrane; plasma membrane (iron removal is able to affect the membrane binding properties of the enzyme, molecular dynamics simulations, overview)
Subunits: dimer (structure modeling, overview)
Names used: 5-lipoxygenase; 5-LOX

Pergola, C.; Gerstmeier, J.; Moench, B.; Caliskan, B.; Luderer, S.; Weinigel, C.; Barz, D.; Maczewsky, J.; Pace, S.; Rossi, A.; Sautebin, L.; Banoglu, E.; Werz, O. The novel benzimidazole derivative BRP-7 inhibits leukotriene biosynthesis in vitro and in vivo by targeting 5-lipoxygenase-activating protein (FLAP) (2014), Br. J. Pharmacol., 171, 3051-3064 .
Organisms: Homo sapiens
Protein: ALOX5 (P09917)
Natural substrates and products: arachidonate + O2 -> (5S,6S,7E,9E,11Z,14Z)-5,6-epoxyicosa-7,9,11,14-tetraenoate + H2O
Metals and ions: Ca2+ (required); Fe2+ (required)
Activators (+): FLAP (5-lipoxygenase-activating protein. Inhibitor BRP-7 blocks 5-LOX co-localization with FLAP at the nuclear envelope in neutrophils)
Inhibitors (-): 2-[2-[(2-methyl-1H-benzimidazol-1-yl)methyl]phenoxy]acetamide (a BRP-7 derivative); 2-[2-[(2-[1-[4-(2-methylpropyl)phenyl]ethyl]-1H-benzimidazol-1-yl)methyl]phenoxy]acetamide (a BRP-7 derivative); BRP-7 (benzimidazole derivative BRP-7 inhibits leukotriene biosynthesis in vitro and in vivo by targeting 5-lipoxygenase-activating protein (FLAP). BRP-7 blocks 5-LOX co-localization with FLAP at the nuclear envelope in neutrophils. No complete inhibition up to 0.01 mM); ethyl [2-[(2-[1-[4-(2-methylpropyl)phenyl]ethyl]-1H-benzimidazol-1-yl)methyl]phenoxy]acetate (a BRP-7 derivative); MK886; immobilization of BRP-7 derivatives and pull-down assays, overview; zileuton; [2-[(2-methyl-1H-benzimidazol-1-yl)methyl]phenoxy]acetyl chloride (a BRP-7 derivative)
IC50: 0.0011 mM for MK886 (pH 7.4, 37°C); 0.0048 mM for BRP-7 (pH 7.4, 37°C)
Localisation: cytosol; upon stimulation of neutrophils with A23187, cytosolic 5-LOX is translocated to the nucleus, and this is concentration-dependently inhibited by BRP-7; nuclear envelope
Source tissue: neutrophil (stimulated with A23187)
pH optimum: 7.4 (assay at)
Temperature optimum: 37 °C (assay at)
Names used: 5-lipoxygenase; 5-LOX

Wang, T.; Zuo, R.; Mai, K.; Xu, W.; Ai, Q. Molecular cloning and functional characterization of arachidonate 5-lipoxygenase (Alox5), and its expression in response to the ratio of linolenic acid to linoleic acid in diets of large yellow croaker (Larmichthys crocea) (2016), Comp. Biochem. Physiol. B, 201, 21-28 .
Organisms: Larimichthys crocea
Protein: A0A075C1I3
Natural substrates and products: (5S,6E,8Z,11Z,14Z)-5-hydroperoxyicosa-6,8,11,14-tetraenoate -> (5S,6S,7E,9E,11Z,14Z)-5,6-epoxyicosa-7,9,11,14-tetraenoate + H2O (epoxidation); arachidonate + O2 -> (5S,6E,8Z,11Z,14Z)-5-hydroperoxyicosa-6,8,11,14-tetraenoate (hydroperoxidation)
Expression: up-regulated (in the liver, the Alox5 mRNA expression levels significantly increase to the maximum when the dietary linolenic acid/linoleic acid increases from 0.03 to 0.06, and then significantly decreases with dietary linolenic acid/linoleic acid increased to 1.51. In the kidney, the expression levels of Alox5 of fish fed diets with low dietary linolenic acid/linoleic acid (0.03-0.06) are significantly higher than those of fish fed diets with high dietary linolenic acid/linoleic acid (0.45-1.51))
Source tissue: brain; heart; intestine; kidney (high expression level. In the kidney, the expression levels of Alox5 of fish fed diets with low dietary linolenic acid/linoleic acid (0.03-0.06) are significantly higher than those of fish fed diets with high dietary linolenic acid/linoleic acid (0.45-1.51)); liver (in the liver, the Alox5 mRNA expression levels significantly increase to the maximum when the dietary linolenic acid/linoleic acid increases from 0.03 to 0.06, and then significantly decreases with dietary linolenic acid/linoleic acid increased to 1.51); muscle (low expression level); spleen; stomach
Subunits: x * 78060, sequence calculation
pI: 5.83 (sequence calculation)
Cloning: gene Alox5, DNA and amino acid sequence determination and analysis, sequence comparisons and phylogenetic tree, quantitative realtime PCR enzyme expression analysis, recombinant expression of His-tagged enzyme in Escherichia coli strain BL21(DE3)
Purification: recombinant His-tagged enzyme from Escherichia coli strain BL21(DE3) by nickel affinity chromatography
Names used: ALOX5

Peduto, A.; Scuotto, M.; Krauth, V.; Roviezzo, F.; Rossi, A.; Temml, V.; Esposito, V.; Stuppner, H.; Schuster, D.; D'Agostino, B.; Schiraldi, C.; de Rosa, M.; Werz, O.; Filosa, R. Optimization of benzoquinone and hydroquinone derivatives as potent inhibitors of human 5-lipoxygenase (2017), Eur. J. Med. Chem., 127, 715-726 .
Organisms: Homo sapiens
Protein: ALOX5 (P09917)
Natural substrates and products: arachidonate + O2 -> (5S,6S,7E,9E,11Z,14Z)-5,6-epoxyicosa-7,9,11,14-tetraenoate + H2O
Metals and ions: Ca2+ (required); Fe2+ (required)
Inhibitors (-): 2,5-dimethoxy-3-tridecylbenzene-1,4-diol; 3,4,6-trimethoxy-5-undecylcyclohexa-2,4-dien-1-one; 3-(1,10-dihydroxydecyl)-2,5-dimethoxycyclohexa-2,5-diene-1,4-dione; 3-(1-acetoxy-10-hydroxydecyl)-2,5-dimethoxycyclohexa-2,5-diene-1,4-dione; 3-(10-hydroxydecyl)-2,5-dimethoxycyclohexa-2,5-diene-1,4-dione; 3-(10-hydroxydecyl)-4,5-dimethoxycyclohexa-3,5-diene-1,2-dione; 3-(11-hydroxyundecyl)-2,5-dimethoxycyclohexa-2,5-diene-1,4-dione; 3-(11-hydroxyundecyl)-4,5-dimethoxycyclohexa-3,5-diene-1,2-dione; 3-(8-hydroxyoctyl)-2,5-dimethoxycyclohexa-2,5-diene-1,4-dione; 3-(8-hydroxyoctyl)-4,5-dimethoxycyclohexa-3,5-diene-1,2-dione; 3-dodecyl-4,5-dimethoxybenzene-1,2-diol; 3-dodecyl-4,5-dimethoxycyclohexa-3,5-diene-1,2-dione; 3-tridecyl-4,5-dimethoxybenzene-1,2-diol (shows anti-inflammatory effectiveness); 3-undecyl-4,5-dimethoxybenzene-1,2-diol; 4,5-dimethoxy-3-tridecylcyclohexa-3,5-diene-1,2-dione (shows anti-inflammatory effectiveness); 4,5-dimethoxy-3-undecylcyclohexa-3,5-diene-1,2-dione; 5-methoxy-3-tridecylbenzene-1,2,4-triol; 6-hydroxy-3,4-dimethoxy-5-undecylcyclohexa-2,4-dien-1-one; embelin; idebenone; high potency of 4,5-dimethoxy-3-alkyl-1,2-benzoquinones on 5-lipoxygenase inhibition is used for systematic structural optimization through accurate structure-based design of the compounds, improvement of the inhibitory potential in vitro and in vivo, overview. Binding patterns of the quinone- and hydroquinone-based 5-LO inhibitors are analyzed by molecular docking, and determination of the optimal alkyl chain pattern of quinones and corresponding hydroquinones; zileuton
IC50: 0.00006 mM for 3-tridecyl-4,5-dimethoxybenzene-1,2-diol (pH 7.4, 37°C, cell-free enzyme extract); 0.00008 mM for 4,5-dimethoxy-3-tridecylcyclohexa-3,5-diene-1,2-dione (pH 7.4, 37°C, cell-free enzyme extract); 0.00009 mM for 4,5-dimethoxy-3-undecylcyclohexa-3,5-diene-1,2-dione (pH 7.4, 37°C, cell-free enzyme extract); 0.0001 mM for 3-undecyl-4,5-dimethoxybenzene-1,2-diol (pH 7.4, 37°C, cell-free enzyme extract); 0.00013 mM for 3-dodecyl-4,5-dimethoxycyclohexa-3,5-diene-1,2-dione (pH 7.4, 37°C, cell-free enzyme extract); 0.00022 mM for 3-(8-hydroxyoctyl)-4,5-dimethoxycyclohexa-3,5-diene-1,2-dione (pH 7.4, 37°C, cell-free enzyme extract); 0.00024 mM for 3-dodecyl-4,5-dimethoxybenzene-1,2-diol (pH 7.4, 37°C, cell-free enzyme extract); 0.00026 mM for 2,5-dimethoxy-3-tridecylbenzene-1,4-diol (pH 7.4, 37°C, cell-free enzyme extract); 0.00029 mM for 5-methoxy-3-tridecylbenzene-1,2,4-triol (pH 7.4, 37°C, cell-free enzyme extract); 0.00031 mM for 3,4,6-trimethoxy-5-undecylcyclohexa-2,4-dien-1-one (pH 7.4, 37°C, cell-free enzyme extract); 0.00049 mM for 3-(1-acetoxy-10-hydroxydecyl)-2,5-dimethoxycyclohexa-2,5-diene-1,4-dione (pH 7.4, 37°C, cell-free enzyme extract); 0.00092 mM for 6-hydroxy-3,4-dimethoxy-5-undecylcyclohexa-2,4-dien-1-one (pH 7.4, 37°C, cell-free enzyme extract); 0.00108 mM for 3-(10-hydroxydecyl)-4,5-dimethoxycyclohexa-3,5-diene-1,2-dione (pH 7.4, 37°C, cell-free enzyme extract); 0.00146 mM for 3-(1,10-dihydroxydecyl)-2,5-dimethoxycyclohexa-2,5-diene-1,4-dione (pH 7.4, 37°C, cell-free enzyme extract); 0.00151 mM for 3-(11-hydroxyundecyl)-2,5-dimethoxycyclohexa-2,5-diene-1,4-dione (pH 7.4, 37°C, cell-free enzyme extract); 0.00175 mM for 3-(10-hydroxydecyl)-2,5-dimethoxycyclohexa-2,5-diene-1,4-dione (pH 7.4, 37°C, cell-free enzyme extract); 0.00184 mM for 3-(8-hydroxyoctyl)-2,5-dimethoxycyclohexa-2,5-diene-1,4-dione (pH 7.4, 37°C, cell-free enzyme extract); 0.00196 mM for 3-(11-hydroxyundecyl)-4,5-dimethoxycyclohexa-3,5-diene-1,2-dione (pH 7.4, 37°C, cell-free enzyme extract)
Source tissue: neutrophil (stimulated with the Ca2+-mobilizing agent A23187)
pH optimum: 7.4 (assay at)
Temperature optimum: 37 °C (assay at)
Cloning: gene alox5, recombinant expression in Escherichia coli strain BL21
Purification: recombinant enzyme from Escherichia coli strain BL21 by ATP affinity chromatography
Application: medicine (the enzyme is an attractive drug target for the pharmacotherapy of inflammatory and allergic diseases)
Names used: 5-lipoxygenase; 5-LO

Peduto, A.; Bruno, F.; Dehm, F.; Krauth, V.; de Caprariis, P.; Weinigel, C.; Barz, D.; Massa, A.; De Rosa, M.; Werz, O.; Filosa, R. Further studies on ethyl 5-hydroxy-indole-3-carboxylate scaffold design, synthesis and evaluation of 2-phenylthiomethyl-indole derivatives as efficient inhibitors of human 5-lipoxygenase (2014), Eur. J. Med. Chem., 81, 492-498 .
Organisms: Homo sapiens
Protein: ALOX5 (P09917)
Natural substrates and products: (5S,6E,8Z,11Z,14Z)-5-hydroperoxyicosa-6,8,11,14-tetraenoate -> (5S,6S,7E,9E,11Z,14Z)-5,6-epoxyicosa-7,9,11,14-tetraenoate + H2O (epoxidation); arachidonate + O2 -> (5S,6E,8Z,11Z,14Z)-5-hydroperoxyicosa-6,8,11,14-tetraenoate (hydroperoxidation); arachidonate + O2 -> (5S,6S,7E,9E,11Z,14Z)-5,6-epoxyicosa-7,9,11,14-tetraenoate + H2O (overall reaction)
Inhibitors (-): ethyl 2-((2,4-difluorophenylthio)methyl)-5-hydroxy-1-methyl-1H-indole-3-carboxylate; ethyl 2-((2,6-dichlorophenylthio)methyl)-5-hydroxy-1-methyl-1H-indole-3-carboxylate; ethyl 2-((2,6-dimethylphenylthio)methyl)-5-hydroxy-1-methyl-1H-indole-3-carboxylate; ethyl 2-((3,5-dimethylphenylthio)methyl)-5-hydroxy-1-methyl-1H-indole-3-carboxylate; ethyl 2-((3-chlorophenylthio)methyl)-5-hydroxy-1-methyl-1H-indole-3-carboxylate; ethyl 2-((4-fluorophenylthio)methyl)-5-hydroxy-1-methyl-1H-indole-3-carboxylate; ethyl 2-[(3-chlorophenyl)-amino]-5-hydroxy-1H-indole-3-carboxylate; ethyl 5-hydroxy-1-methyl-2-((2-(trifluoromethyl)phenylthio)methyl)-1H-indole-3-carboxylate; ethyl 5-hydroxy-1-methyl-2-((4-(trifluoromethoxy)phenylthio)methyl)-1H-indole-3-carboxylate; ethyl 5-hydroxy-1-methyl-2-((4-(trifluoromethyl)phenylthio)methyl)-1H-indole-3-carboxylate; ethyl 5-hydroxy-1-methyl-2-(phenylthiomethyl)-1H-indole-3-carboxylate; ethyl 5-hydroxy-2-((2-methoxyphenylthio)methyl)-1-methyl-1H-indole-3-carboxylate; ethyl 5-hydroxy-2-((4-methoxyphenylthio)methyl)-1-methyl-1H-indole-3-carboxylate; ethyl 5-hydroxy-2-(mesitylthiomethyl)-1-methyl-1H-indole-3-carboxylate; design, synthesis, and evaluation of 2-phenylthiomethyl-indole derivatives from an ethyl 5-hydroxy-indole-3-carboxylate scaffold as efficient inhibitors of human 5-lipoxygenase, structure-activity relationships, overview. The potency of compounds is closely related to the positioning of the substituents at the phenylthiomethyl ring. The introduction of methyl or chlorine groups in ortho- and ortho/para-position of thiophenol represent the most favorable modifications. Among all tested compounds, ethyl 5-hydroxy-2-(mesitylthiomethyl)-1-methyl-1H-indole-3-carboxylate is the most potent derivative which blocks 5-LO activity in cell-free assays and suppresses 5-LO product synthesis in polymorphonuclear leukocytes. The compounds are not active against 12-LO and 15-LO, EC 1.13.11.31 and EC 1.13.11.33; zileuton
IC50: 0.0003 mM for ethyl 2-[(3-chlorophenyl)-amino]-5-hydroxy-1H-indole-3-carboxylate (pH 7.4, 37°C, cell-free enzyme extract); 0.0007 mM for ethyl 5-hydroxy-2-(mesitylthiomethyl)-1-methyl-1H-indole-3-carboxylate (pH 7.4, 37°C, cell-free enzyme extract); 0.0008 mM for ethyl 5-hydroxy-1-methyl-2-((2-(trifluoromethyl)phenylthio)methyl)-1H-indole-3-carboxylate (pH 7.4, 37°C, cell-free enzyme extract); 0.0008 mM for ethyl 2-((2,6-dichlorophenylthio)methyl)-5-hydroxy-1-methyl-1H-indole-3-carboxylate (pH 7.4, 37°C, cell-free enzyme extract); 0.0008 mM for ethyl 2-((2,6-dimethylphenylthio)methyl)-5-hydroxy-1-methyl-1H-indole-3-carboxylate (pH 7.4, 37°C, cell-free enzyme extract); 0.0009 mM for ethyl 5-hydroxy-1-methyl-2-((4-(trifluoromethoxy)phenylthio)methyl)-1H-indole-3-carboxylate (pH 7.4, 37°C, cell-free enzyme extract); 0.0018 mM for ethyl 2-((3,5-dimethylphenylthio)methyl)-5-hydroxy-1-methyl-1H-indole-3-carboxylate (pH 7.4, 37°C, cell-free enzyme extract); 0.0023 mM for ethyl 5-hydroxy-2-((4-methoxyphenylthio)methyl)-1-methyl-1H-indole-3-carboxylate (pH 7.4, 37°C, cell-free enzyme extract); 0.0029 mM for ethyl 5-hydroxy-2-((2-methoxyphenylthio)methyl)-1-methyl-1H-indole-3-carboxylate (pH 7.4, 37°C, cell-free enzyme extract); 0.0032 mM for ethyl 2-((2,4-difluorophenylthio)methyl)-5-hydroxy-1-methyl-1H-indole-3-carboxylate (pH 7.4, 37°C, cell-free enzyme extract); 0.0038 mM for ethyl 2-((3-chlorophenylthio)methyl)-5-hydroxy-1-methyl-1H-indole-3-carboxylate (pH 7.4, 37°C, cell-free enzyme extract); 0.0042 mM for ethyl 5-hydroxy-1-methyl-2-((4-(trifluoromethyl)phenylthio)methyl)-1H-indole-3-carboxylate (pH 7.4, 37°C, cell-free enzyme extract); 0.005 mM for ethyl 2-((4-fluorophenylthio)methyl)-5-hydroxy-1-methyl-1H-indole-3-carboxylate (pH 7.4, 37°C, cell-free enzyme extract); 0.0057 mM for ethyl 5-hydroxy-1-methyl-2-(phenylthiomethyl)-1H-indole-3-carboxylate (pH 7.4, 37°C, cell-free enzyme extract)
Function: physiological function (5-lipoxygenase enzyme catalyzes the initial steps in the biosynthesis of pro-inflammatory leukotrienes)
Source tissue: leukocyte
Cloning: gene alox5, recombinant expression in Escherichia coli strain BL21
Purification: recombinant enzyme from Escherichia coli strain BL21 by ATP affinity chromatography
Application: medicine (the enzyme is an attractive drug target for the pharmacotherapy of inflammatory and allergic diseases)
Names used: 5-lipoxygenase; 5-LO